Pathway figure: Schematic diagrams of DA dynamics and signaling in (A) Drosophila cuticle, (B) Drosophila brain, and (C) mammalian brain
Paper: Dopamine Dynamics and Signaling in Drosophila: An Overview of Genes, Drugs and Behavioral Paradigms. Shinya Yamamoto, et al. Exp Anim. 2014;63(2):107-119. PMC4160991, F1
Candidate Homo sapiens genes, from OCR of the figure and alias matching: COMT, AANAT, DDC, TH

Caption: Schematic diagrams of DA dynamics and signaling in (A) Drosophila cuticle, (B) Drosophila brain, and (C) mammalian brain. (A) DA is synthesized in epidermal cells by enzymatic action of TH and Ddc upon molting or eclosion. Secreted DA becomes oxidized into melanin by phenoloxidases such as Laccase2. Yellow, a putative enzyme with unknown molecular function contributes to cuticle pigmentation. Enzymes such as Ebony, Black, Tan, and aaNAT are involved in metabolism of DA into NBAD and NADA. Melanin derived from DA (dopamine-melanin) is necessary for pigmentation, while NBAD and NADA contribute to the hardening of the cuticle. L-DOPA has also been proposed to be secreted and contributes to melanin (dopa-melanin) production. Little is known about how DA and its derivatives are secreted during this process. (B) DA is synthesized by TH and Ddc in presynaptic DArgic neurons and loaded into exocytic vesicles by VMAT. Exocytosis of DA through synaptic vesicles is considered to be the main mechanism of DA release. DA binds to DA receptors present on the postsynaptic neurons and triggers a signaling cascade. Excessive DA becomes metabolized into NADA by aaNAT. DAT mediates presynaptic DA reuptake. Ebony, Black, and Tan mediate the recycling of DA between glia cells and DArgic neurons. (C) Most genes involved in synthesis, transport, secretion, signal reception, and signal transduction are conserved between Drosophila and mammals. However, the major enzymes involved in DA metabolism are different between the two species. DA becomes metabolized into DOPAC or 3-MT and then HVA by MAO and COMT in mammalian brains. In addition, a DA recycling pathway between glia cells and neurons has not been identified in mammals.
